Reaction: FMNH2 + (1S,4S)-bornane-2,5-dione + O2 = FMN + (1S,4S)-5-oxo-1,2-campholide + H(+) + H2O
Mass and charge balanced.
Compounds:
- FMNH2 (MNXM1107623; chebi:57618), C17H21N4O9P, charge -2, SMILES CC1=C(C)C=C2C(=C1)NC1=C(NC(=O)NC1=O)N2C[C@H](O)[C@H](O)[C@H](O)COP(=O)([O-])[O-]
- (1S,4S)-bornane-2,5-dione (MNXM1363757; chebi:36776), C10H14O2, charge 0, SMILES CC1(C)[C@@H]2CC(=O)[C@@]1(C)CC2=O
- O2 (MNXM735438; chebi:15379), O2, charge 0, SMILES O=O
- FMN (MNXM1364148; chebi:58210), C17H18N4O9P, charge -3, SMILES CC1=C(C)C=C2C(=C1)N=C1C(=O)[N-]C(=O)N=C1N2C[C@H](O)[C@H](O)[C@H](O)COP(=O)([O-])[O-]
- (1S,4S)-5-oxo-1,2-campholide (MNXM1371519; chebi:66896), C10H14O3, charge 0, SMILES CC1(C)[C@@H]2CC(=O)O[C@@]1(C)CC2=O
- H(+) (MNXM1; mnx:PROTON), H, charge 1, SMILES [H+]
- H2O (WATER; mnx:WATER), H2O, charge 0, SMILES [H]O[H]

The same reaction in each source database:
- MetaCyc: (1S,4S)-bornane-2,5-dione + FMNH2 + dioxygen => (1S,4S)-5-oxo-1,2-campholide + H2O + FMN + H+
- Rhea: (1S,4S)-bornane-2,5-dione + FMNH2 + O2 = (1S,4S)-5-oxo-1,2-campholide + FMN + H2O + H(+)

Names: 3,6-diketocamphane 1,2-monooxygenase
EC numbers: 1.14.14.155 (3,6-diketocamphane 1,2-monooxygenase)
Source identifiers: MetaCyc RXN-13043, Rhea 56596
MetaNetX MNXR196703
